Organism: Bos taurus
Type: enzyme
General function: Involved in nucleic acid binding

Associated metabolites:
trans-Aconitic acid; Zinc

Protein: ZNF667 protein (gene ZNF667, UniProt A6QNL4, BMDBP01706)